Organism: Pseudomonas aeruginosa PAO1
Location: Cytoplasmic

Reactions:
2-Keto-3-methyl-valerate + BCAA-dehydrogenase-lipoyl => BCAA-dehydrogenase-2MB-DH-lipoyl + Carbon dioxide

Protein: probable hydrolase (PA4152); also called acoC